EC 4.1.1.28: aromatic-L-amino-acid decarboxylase (BRENDA) (part 4 of 11)
Reaction: L-Dopa = dopamine + CO2

Cofactors (continued):
- pyridoxal 5'-phosphate; further papers [Hiruma 2009, da Silva 2009, Arakane 2009, Kitahama 2009, Kokkinou 2009, Giegling 2009, Duchemin 2010, Chalatsa 2011a, Ishihara 2011, Zhou 2011, Nakazawa 1981b, Nakazawa 1985, Sangwan 1998, Nakazawa 1974b, Barboni 1981, Torrens-Spence 2013b, Sanchez-Jimenez 2016]
- pyridoxal 5'-phosphate ((vitamin B6), patients with AAAD deficiency receives a therapeutic trial with pyridoxal-5'-phosphate, individual dosage varies between 150 and 4800 mg/day (20-160 mg/kg per day). 4 of 9 patients improved slightly on vitamin B6 (3 of them are siblings with a special L-dopa responsive mutation). There is no change in CSF neurotransmitter findings in all investigated patients. Side effects are predominantly gastrointestinal, such as nausea, vomiting and abdominal pain.); Homo sapiens [Manegold 2009]
- pyridoxal 5'-phosphate (0.001-0.1 mM, stimulates 2fold to 3fold); Bos taurus [Park 1992]
- pyridoxal 5'-phosphate (0.0032-0.32 mM, enhances activity greater than 2fold); Drosophila melanogaster [Clark 1978]
- pyridoxal 5'-phosphate (1 mol of pyridoxal 5'-phosphate is bound to the epsilon-amino group of a lysyl residue of the apoenzyme); Sus scrofa [Voltattorni 1987]
- pyridoxal 5'-phosphate (5-hydroxytryptophan can be decarboxylated without exogenous addition of pyridoxal 5'-phosphate, addition of pyridoxal 5'-phosphate substantially increases enzyme activity. Excess of coenzyme, above 0.06 mM, induces inhibition in adrenals and liver but not in the central nervous system); Felis catus [Bouchard 1979]
- pyridoxal 5'-phosphate (addition of pyridoxal 5'-phosphate increases activity towards 3,4-dihydroxyphenylalanine, o-Tyr, m-Tyr, but not towards 5-hydroxytryptophan); Cavia porcellus [Srinivasan 1978]
- pyridoxal 5'-phosphate (cofactor); Micrococcus percitreus [Nakazawa 1974a]
- pyridoxal 5'-phosphate (contains 1 mol of coenzyme per dimer); Sus scrofa [Dominici 1993]
- pyridoxal 5'-phosphate (contains 1 mol of pyridoxal 5'-phosphate per mol of enzyme); Sus scrofa [Groen 1988]
- pyridoxal 5'-phosphate (contains 1 mol of pyridoxal 5'-phosphate per mol of enzyme, nearly complete decarboxylation of L-3,4-dihydroxyphenylalanine in absence of added coenzyme, existence of at least 4 coenzyme-apoenzyme complexes, three of them are active); Sus scrofa [Voltattorni 1979]
- pyridoxal 5'-phosphate (covalently bound cofactor, 2 mol of pyridoxal 5'-phosphate bound per mol of enzyme); Micrococcus percitreus [Nakazawa 1983]
- pyridoxal 5'-phosphate (dependent); Homo sapiens [Bratland 2007, Uccella 2006]
- pyridoxal 5'-phosphate (dependent on); Mus musculus, Homo sapiens, Sus scrofa, Rattus norvegicus [Lindström 1986, Chalatsa 2011b, Bertoldi 2014]
- pyridoxal 5'-phosphate (enhances activity); Homo sapiens [Sumi 1990]
- pyridoxal 5'-phosphate (essential cofactor, pyridoxal 5'-phosphate deficiency causes a loss of aromatic L-amino acid decarboxylase); Homo sapiens [Allen 2010]
- pyridoxal 5'-phosphate (one pyridoxal 5'-phosphate cofactor per dimer structure); Sus scrofa [Lin 2010, Lin 2011]
- pyridoxal 5'-phosphate (stimulates after dialysis); Homo sapiens [Mappouras 1990]
- pyridoxal 5'-phosphate (stimulates, high concentrations inhibit); Bos taurus [Nishigaki 1988]
- pyridoxal 5'-phosphate (the essential cofactor stabilizes and enhances enzymatic activity); Homo sapiens [Allen 2009]
- pyridoxal 5'-phosphate binding site is located at the amino acid position 313-334; Mitragyna speciosa [Charoonratana 2013]

Metals and ions:
- increasing concentrations of Zn2+ result in a raise in the solubilization of the membrane-associated enzyme, while the presence of increasing concentrations of Ca2+ and Mg2+ inhibits enzyme release from the MF sample; Homo sapiens [Chalatsa 2011b]
- Al3+ (activates); Homo sapiens [Mappouras 1990]
- Fe2+ (stimulation); Calliphora vicina [Fragoulis 1975]
- Mn2+ (stimulation); Calliphora vicina [Fragoulis 1975]
- Na+ (inverse correlation between DDC activity and sodium reabsorption in the kidney, confirming the hypothesis that dopamine inhibits sodium absorption); Mus musculus [Lopez-Contreras 2008]

Activators (+):
- A conserved AP-1 (JNK activated transcription factor complex) binding upstream of the DDC transcription start site is necessary to induce DDC transcription; Drosophila melanogaster [Davis 2008]
- DDC is overexpressed, at the mRNA level, in the specimens from prostate cancer patients, in comparison to those from benign prostate hyperplasia patients. High expression levels of DDC are found more frequently in high Gleason's score tumors as well as in advanced stage patients.; Homo sapiens [Avgeris 2008]
- Transcription of the dopa decarboxylase gene is induced in response to gram-negative and gram-positive septic injury, but not aseptic wounding. Ddc transcripts are detectible within 2 h and remain high for several hours following infection with either gram-negative (Escherichia coli) or gram-positive (Staphylococcus aureus) bacteria. Ddc transcription depends on a previously uncharacterized member of the p38 mitogen-activated protein kinase family, p38c; Drosophila melanogaster [Davis 2008]
- activation in vivo occurs in response to the acute action of physiological stimuli, drugs that act at neurotransmitter receptors, or modulation of the activity of endogenous kinases and phospatases; Mus musculus, Homo sapiens [Hadjiconstantinou 2008]
- aseptic wounding of larvae or adults does not lead to DDC transcriptional induction, unlike in embryos where DDC activity at the edge of the wound contributes to the formation of a melanin clot; Drosophila melanogaster [Davis 2008]
- high expression of DDC in blood and bone marrow corresponds to metastatic neuroblastoma at diagnosis, residual disease, and poor outcome; Homo sapiens [Traeger 2008]
- injection of Escherichia coli increases enzyme activity; Tenebrio molitor [Kim 2000]
- pyridoxal 5'-phosphate deficiency reduces AADC activity; Homo sapiens [Allen 2010]
- relative to obtained dose of Adeno-associated virus type 2 including human AADC gene, high dose-dependent levels of cDNA are detected; Homo sapiens [Cunningham 2008]
- the early activation of AAAD is followed by a late, longer lasting (hours) response, which is accompanied by an increase of mRNA and protein; Mus musculus, Homo sapiens [Hadjiconstantinou 2008]
- 2-mercaptoethanol (enhances activity); Bos taurus [Siow 1990]
- amantadine (drug acting on glutamatergic receptor type enhances AAAD activity); Rattus norvegicus [Hadjiconstantinou 2008]
- Benzene (stimulates); Cavia porcellus [Lovenberg 1971]
- budipine (drug acting on glutamatergic receptor type enhances AAAD activity); Rattus norvegicus [Hadjiconstantinou 2008]
- cGMPdependent protein kinase Ialpha (phosphorylates and activates neuronal AAAD, maximal increase of activity is obtained at about 100-175 units during a 10 min incubation at 30°C); Mus musculus [Duchemin 2010]
- chloroform (stimulates); Cavia porcellus [Lovenberg 1971]
- clonidine (drug acting on alpha adrenergic receptor type enhances AAAD activity); Rattus norvegicus [Hadjiconstantinou 2008]
- clozapine (drug acting on serotonerg receptor type enhances AAAD activity); Mus musculus [Hadjiconstantinou 2008]
- clozapine (enhanced AAAD activity in the striatum by acute treatment with the D2-like receptor antagonist); Rattus norvegicus [Hadjiconstantinou 2008]
- dextrometorphan (drug acting on glutamatergic receptor type enhances AAAD activity); Rattus norvegicus [Hadjiconstantinou 2008]
- dithiothreitol (enhances activity); Bos taurus [Siow 1990]
- flupenthixol (enhanced AAAD activity in the striatum by acute treatment with the D2-like receptor antagonist); Rattus norvegicus [Hadjiconstantinou 2008]
- flupenthixol (enhances activity in rat striatum); Rattus norvegicus [Hadjiconstantinou 2008]
- forskolin (intracerebroventricularly injection enhances the enzyme activity, a response, that can be blocked by selective inhibitors of protein kinase A); Mus musculus [Hadjiconstantinou 2008]
- glutathione (enhances activity); Bos taurus [Siow 1990]
- haloperidol (enhanced AAAD activity in the striatum by acute and chronic treatment with the D2-like receptor antagonist); Homo sapiens, Rattus norvegicus [Hadjiconstantinou 2008]
- ketanserin (drug acting on serotonerg receptor type enhances AAAD activity); Mus musculus [Hadjiconstantinou 2008]
- L-745,870 (enhanced AAAD activity in the striatum by acute treatment with the D2-like receptor antagonist); Rattus norvegicus [Hadjiconstantinou 2008]
- L-Dopa (L-DOPA treatment (20-200 microM) increases the levels of dopamine by 226%-504% after 3-6 h of treatment and enhances the activities of tyrosine hydroxylase and aromatic L-amino acid decarboxylase); Rattus norvegicus [Jin 2008]
- light (increases AAAD activity in retina); Mus musculus, Homo sapiens, Rattus norvegicus [Hadjiconstantinou 2008]
- mecamylamine (drug acting on cholinerg receptor type enhances AAAD activity); Homo sapiens [Hadjiconstantinou 2008]
- memantine (drug acting on glutamatergic receptor type enhances AAAD activity); Rattus norvegicus [Hadjiconstantinou 2008]
- metergoline (drug acting on serotonerg receptor type enhances AAAD activity); Mus musculus [Hadjiconstantinou 2008]
- MK-801 (drug acting on glutamatergic receptor type enhances AAAD activity); Rattus norvegicus [Hadjiconstantinou 2008]
- O2 (required); Cytisus scoparius [Tocher 1972]
- phencyclidine (drug acting on glutamatergic receptor type enhances AAAD activity); Rattus norvegicus [Hadjiconstantinou 2008]
- phorbol-12,13-myristic acid (intracerebroventricularly injection enhances the enzyme activity, a response, that can be blocked by selective inhibitors of protein kinase A); Mus musculus [Hadjiconstantinou 2008]
- pimozide (enhanced AAAD activity in the striatum by acute treatment with the D2-like receptor antagonist); Rattus norvegicus [Hadjiconstantinou 2008]
- protein kinase A (phosphorylates and activates AAAD in vitro); Mus musculus [Hadjiconstantinou 2008]
- pyridoxal 5'-phosphate (increases enzyme activity greatly); Dirofilaria immitis [Tang 2001]
- pyridoxal 5'-phosphate (stimulated by addition of excess pyridoxal phosphate); Rattus norvegicus [Husebye 2000]
- pyridoxal 5'-phosphate (stimulates decarboxylation of DOPA); Locusta migratoria [Nagy 2002]
- remoxipride (enhanced AAAD activity in the striatum by acute treatment with the D2-like receptor antagonist); Rattus norvegicus [Hadjiconstantinou 2008]
- SCH 23390 (enhanced AAAD activity in the striatum by acute and chronic treatment with the D1-like receptor antagonist); Rattus norvegicus [Hadjiconstantinou 2008]
- SKF 38393 (enhanced AAAD activity in the striatum by chronic treatment with the D1-like receptor agonist); Rattus norvegicus [Hadjiconstantinou 2008]
- spiperone (drug acting on serotonerg receptor type enhances AAAD activity); Mus musculus [Hadjiconstantinou 2008]
- spiperone (enhanced AAAD activity in the striatum by acute and chronic treatment with the D2-like receptor antagonist); Rattus norvegicus [Hadjiconstantinou 2008]
- sulpiride (enhanced AAAD activity by in the striatum by acute and chronic treatment with the D2-like receptor antagonist); Rattus norvegicus [Hadjiconstantinou 2008]
- Way 100635 (drug acting on serotonerg receptor type enhances AAAD activity); Mus musculus [Hadjiconstantinou 2008]

Inhibitors (-):
- 4-benzoquinone might be the crucial chemical moiety for binding and inhibiting human DOPA decarboxylase; Homo sapiens [Ren 2014]
- L-3,4-dihydroxyphenylalanine (100 mg/kg) increases the striatal dopamine content but elicits no effect on locomotor activity in the presence of benserazide (50 mg/kg i.p.), a peripheral AADC inhibitor. L-3,4-dihydroxyphenylalanine increases the dopamine content in the presence of 3'-hydroxybenzylhydrazine to a maximal degree similar to that in the presence of benserazide. L-3,4-dihydroxyphenylalanine cyclohexyl ester is a suitable L-3,4-dihydroxyphenylalanine antagonist that would be available under in vivo experimental conditions.; L-3,4-dihydroxyphenylalanine cyclohexyl ester would antagonize the behavioral responses of conscious rats to L-3,4-dihydroxyphenylalanine in the presence of 3'-hydroxybenzylhydrazine. L-3,4-dihydroxyphenylalanine cyclohexyl ester elicits a dose-dependent partial antagonism against the increase in locomotor activity induced by L-3,4-dihydroxyphenylalanine. A low dose of L-3,4-dihydroxyphenylalanine cyclohexyl ester (10 mg/kg) elicits full antagonism against the potentiating effect of a non-effective dose of L-3,4-dihydroxyphenylalanine (20 mg/kg) on the increase in locomotor activity induced by a dopamine D2 agonist quinpirole (0.3 mg/kg s.c.). L-3,4-dihydroxyphenylalanine cyclohexyl ester elicits full antagonism against licking behavior induced by L-3,4-dihydroxyphenylalanine.; Rattus norvegicus [Matsushita 2009]
- a decrease in urinary levels of dopamine and in renal AADC activity at 20 twenty-six weeks after renal mass ablation; Rattus norvegicus [Moreira-Rodrigues 2009]
- compounds acting via a suicide mechanism by alkylating the enzyme: alpha-chloromethyl and alpha-fluoromethyl derivatives of Dopa, a-vinylDopa and alpha-acetylenic Dopa. The phosphopyridoxyl aromatic amino acids Schiff base analogues and substrate analogues, like green tea polyphenols, also inhibit the enzyme; Sus scrofa [Bertoldi 2014]
- compounds acting via a suicide mechanism by alkylating the enzyme: alpha-chloromethyl and alpha-fluoromethyl derivatives of Dopa, alpha-vinyl-Dopa and alpha-acetylenic Dopa. The phosphopyridoxyl aromatic amino acids Schiff base analogues and substrate analogues, like green tea polyphenols, also inhibit the enzyme; Rattus norvegicus [Bertoldi 2014]
- decrease of Escherichia coli phagocytosis in the presence of Ddc small interfering RNA of about 30%, compared with the controls; Escherichia coli phagocytosis is blocked by small interfering RNA for Ddc and antibodies against Ddc, revealing the involvement of Ddc activity in phagocytosis. Haemocyte-surface-associated Ddc is decreased by about 90% in haemocytes transfected with Ddc siRNA, compared to the control experiment; when haemocytes are pretreated with anti-Ddc instead of Ddc small interfering RNA before challenge with Escherichia coli, a greater decrease of Escherichia coli phagocytosis (about 60%) is observed, compared with the siRNA results (30%); Ceratitis capitata [Sideri 2008]
- diminished AAAD activity in dopaminergic cells that overexpress alpha-sinuclein; Homo sapiens [Hadjiconstantinou 2008]
- dopamine receptor activation decreases AAAD activity; Rattus norvegicus [Hadjiconstantinou 2008]
- human autoantibody; Rattus norvegicus [Husebye 2000]
- in castrated male mice, DCC activity decreases in all parts of the small intestine, reaching values similar to those in females; Mus musculus [Lopez-Contreras 2008]
- increasing concentrations of the serine protease inhibitor aprotinin have a minimal inhibitory effect on enzyme solubilization while leupeptin inhibits release of membrane-bound enzyme; Homo sapiens [Chalatsa 2011b]
- not inhibited by 3-methoxy-tyrosine, homovanillic acid, or 5-hydroxy-tryptamine; Homo sapiens [Verbeek 2007]
- not inhibited by D-tryptophan, kynuramine, octopamine, and 3-indoleacetate; Micrococcus percitreus [Nakazawa 1987b]
- not inhibited by L-alpha-fluoromethyltyrosine and L-alpha-fluoromethyl(3,4-dihydroxyphenyl)alanine; Penicillium raistrickii [Niedens 1999]
- not sensitive to diisopropyl flurophosphate; Dirofilaria immitis [Tang 2001]
- overview; Mammalia [Jung 1986]
- successful strategies to inhibit the decarboxylase have included the synthesis of fluoro-derivatives, which act as competitive and/or suicide inhibitors, as it is the case of several fluoro-dopa derivatives; Homo sapiens [Sanchez-Jimenez 2016]
- the inhibitory principle is based on a hydrazine group that forms a hydrazone derivative with pyridoxal 5'-phosphate, thus blocking it and inactivating the enzyme. Thus, a greater amount of L-Dopa can reach the brain where it can be transformed to dopamine ameliorating disease symptoms. Compounds acting via a suicide mechanism by alkylating the enzyme: alpha-chloromethyl and alpha-fluoromethyl derivatives of Dopa, alpha-vinyl-Dopa and alpha-acetylenic Dopa. The phosphopyridoxyl aromatic amino acids Schiff base analogues and substrate analogues, like green tea polyphenols, also inhibit the enzyme; Homo sapiens [Bertoldi 2014]
- (2S)-2-amino-3-(3-hydroxyphenyl)-2-methylpropanoic acid; Locusta migratoria [Nagy 2002]
- (2S)-2-amino-3-(4-hydroxyphenyl)-2-methylpropanoic acid; Locusta migratoria [Nagy 2002]
- (S)-alpha-(fluoromethyl)tryptophan (the suicide substrate effectively inhibits TDC activity extracted from rice leaves infected by Bipolaris oryzae and the inhibition rate increases dependent on preincubation time); Oryza sativa [Ishihara 2011]
- 1-Methyl-4-phenyl-1,2,3,6-tetrahydropyridine (MPTP, after 7 days of treatment, AAAD activities are decreased by more than 50% in the mouse striatum); Mus musculus [Hadjiconstantinou 2008]
- 2,2'-dipyridyl (weak); Cytisus scoparius [Tocher 1972]
- 2,3,4-Trihydroxybenzylhydrazine; Sus scrofa [Voltattorni 1987]
- 2-[1-[4-hydroxy-5-[3-(3-hydroxy-4-methoxyphenyl)propyl]-2-methoxyphenyl]-3-(4-hydroxy-3-methoxyphenyl)propyl]-5-methoxycyclohexa-2,5-diene-1,4-dione (inhibitor isolated from Euonymus glabra Roxb.); Homo sapiens [Ren 2014]
- 2-[[(2-oxo-2,3-dihydro-1H-benzimidazol-5-yl)sulfonyl]amino]-N-phenylbenzamide (competitive. Inhibitor is unable to bind free pyridoxal 5'-phosphate, and predicted to not cross the blood-brain barrier); Homo sapiens [Daidone 2012]
- 2-Phenylethylamine (competitive inhibition, 80% inhibition at 0.5 mM); Micrococcus percitreus [Nakazawa 1987b]
- 3'-hydroxybenzylhydrazine (NSD-1015, a central aromatic L-amino acid decarboxylase inhibitor); Rattus norvegicus [Matsushita 2009]
- 3,4-dihydroxyphenylalanine (inhibitory effect of 3,4-dihydroxyphenylalanine on the conversion of 5-hydroxy-L-tryptophan); Homo sapiens [Verbeek 2007]
- 3-(3,4-dihydroxyphenyl)-2-hydrazino-2-methyl propionic acid (carbiDOPA, addition of 10 microM inhibitor to reaction mixtures (Y332F mutant with L-dopa) in the presence or in the absence of catalase or superoxide dismutase, immediately stops the O2 consumption.); Sus scrofa [Bertoldi 2008]
- 3-[2-hydroxy-5-[3-(4-hydroxy-3-methoxyphenyl)propyl]-4-methoxyphenyl]-2-[3-(4-hydroxy-3-methoxyphenyl)-2-oxopropyl]-5-methoxycyclohexa-2,5-diene-1,4-dione (inhibitor isolated from Euonymus glabra Roxb., structural analogue of dopamine. Compound is able to suppress the activity of dopa decarboxylase and dopamine levels in purified enzyme and cell-based assays); Homo sapiens [Ren 2014]
- 3-hydroxy-benzylhydrazine; Locusta migratoria [Nagy 2002]
- 3-Indoleacetamide; Micrococcus percitreus [Nakazawa 1987a]
- 3-Indoleacetamide (27% inhibition at 0.25 mM); Micrococcus percitreus [Nakazawa 1987b]
- 3-Indolealdehyde; Micrococcus percitreus [Nakazawa 1987a]
- 3-Indolealdehyde (33% inhibition at 0.25 mM); Micrococcus percitreus [Nakazawa 1987b]
- 3-iodo-L-tyrosine; Locusta migratoria [Nagy 2002]
- 3-methyl-L-tyrosine; Rattus norvegicus [Bender 1977]
- 4-[(E)-[(3-phenyl-5-sulfanyl-4H-1,2,4-triazol-4-yl)imino]methyl]benzene-1,2,3-triol (mixed type inhibition. Inhibitor is unable to bind free pyridoxal 5'-phosphate, and predicted to not cross the blood-brain barrier); Homo sapiens [Daidone 2012]
- 4-[(E)-[(3-phenyl-5-sulfanyl-4H-1,2,4-triazol-4-yl)imino]methyl]benzene-1,2-diol (competitive. Inhibitor is unable to bind free pyridoxal 5'-phosphate, and predicted to not cross the blood-brain barrier); Homo sapiens [Daidone 2012]
- 4-[(E)-[[3-(4-chlorophenyl)-5-sulfanyl-4H-1,2,4-triazol-4-yl]imino]methyl]benzene-1,2-diol (competitive. Inhibitor is unable to bind free pyridoxal 5'-phosphate, and predicted to not cross the blood-brain barrier); Homo sapiens [Daidone 2012]
- 4-Bromo-3-hydroxy-benzyloxyamine; Mammalia [Jung 1986]
- 5-hydroxy indole acetic acid (the conversion of 5-hydroxy-L-tryptophan is 20% inhibited by 0.33 mM 5-hydroxy indole acetic acid); Homo sapiens [Verbeek 2007]
- 5-hydroxy-L-tryptophan (strong inhibitory effect of 5-hydroxy-L-tryptophan on the conversion of 3,4-dihydroxyphenylalanine); Homo sapiens [Verbeek 2007]
- 5-hydroxy-L-tryptophan (substrate inhibition); Sus scrofa [Bertoldi 2008]
- 5-hydroxytryptamine; Rattus norvegicus [Bender 1977]
- 5-hydroxytryptophan; Phalaris aquatica, Homo sapiens [Baxter 1972, Mappouras 1990]
- 7-hydroxy-N,N-di-n-propyl-2-aminotetralin (reduced AAAD activity in the striatum by acute treatment with the D2-like receptor agonist); Rattus norvegicus [Hadjiconstantinou 2008]
- Al3+; Calliphora vicina [Fragoulis 1975]
- Al3+ (enzyme from pharate pupae, no effect on the enzyme from white prepupae); Ceratitis capitata [Bossinakou 1996]
- alpha-Allenyldopa; Mammalia [Jung 1986]
- alpha-methyl-2,4-dihydroxyphenylalanine; Locusta migratoria [Nagy 2002]
- alpha-Methyl-5-hydroxytryptophan; Cavia porcellus [Lovenberg 1971]
- alpha-Methyl-D,L-3,4-dihydroxyphenylalanine; Cytisus scoparius [Tocher 1972]
- alpha-methyl-DL-phenylalanine (76% inhibition at 0.2 mM); Micrococcus percitreus [Nakazawa 1985]
- alpha-methyl-DL-phenylalanine (competitive inhibition); Micrococcus percitreus [Nakazawa 1987b]
- alpha-methyl-DL-tyrosine (71% inhibition at 0.2 mM); Micrococcus percitreus [Nakazawa 1985]
- alpha-methyl-L-Dopa (60% inhibition at 0.2 mM); Micrococcus percitreus [Nakazawa 1985]
- alpha-Methylhydrazinodopa; Mammalia [Jung 1986]
- alpha-monofluoromethyl-DL-3,4-dihydroxyphenylalanine (suicide inhibitor); Macaca mulatta [DeJesus 2005]
- alpha-synuclein (significantly reduces AADC activity); Rattus norvegicus [Tehranian 2006]
- Amb2470350 (a reversible competitive inhibitor); Homo sapiens, Rattus norvegicus, Sus scrofa [Bertoldi 2014]
- Amino-oxyacetate; Sus scrofa [Voltattorni 1987]

References:
[Tocher 1972] Tocher, R.D.; Tocher, C.S. DOPA decarboxylase in Cytisus scoparius (1972), Phytochemistry, 11, 1661-1667.
[Nakazawa 1974a] Nakazawa, H.; Kumagai, H.; Yamada, H. Constitutive aromatic L-amino acid decarboxylase from Micrococcus percitreus (1974), Biochem. Biophys. Res. Commun., 61, 75-82.
[Baxter 1972] Baxter, C.; Slaytor, M. Partial purification and some properties of tryptophan decarboxylase from Phalaris tuberosa (1972), Phytochemistry, 11, 2763-2766.
[Bender 1977] Bender, D.A.; Coulson, W.F. Aromatic amino acid decarboxylase: pH-dependence of substrates and inhibitors (1977), Biochem. Soc. Trans., 5, 1353-1356.
[Nakazawa 1983] Nakazawa, H.; Kumaga, H.; Yamada, H. Cofactor requirements of constitutive aromatic L-amino acid decarboxylase from Micrococcus percitreus (1983), Agric. Biol. Chem., 47, 1605-1609.
[Lindström 1986] Lindström, P. Aromatic-L-amino-acid decarboxylase activity in mouse pancreatic islets (1986), Biochim. Biophys. Acta, 884, 276-281.
[Nakazawa 1987a] Nakazawa, H.; Kumagai, H.; Yamada, H. Inhibition of aromatic L-amino acid decarboxylase from Micrococcus percitreus by substrate analogs (1987), Agric. Biol. Chem., 51, 2531-2537.
[Groen 1988] Groen, B.W.; van der Meer, R.A.; Duine, J.A. Evidence for PQQ as cofactor in 3,4-dihydroxyphenylalanine (dopa) decarboxylase of pig kidney (1988), FEBS Lett., 237, 98-102.
[Lovenberg 1971] Lovenberg, W. Aromatic L-amino acid decarboxylase (guinea pig kidney) (1971), Methods Enzymol., 17B, 652-656.
[Fragoulis 1975] Fragoulis, E.G.; Sekeris, C.E. Purification and characteristics of DOPA-decarboxylase from the integument of Calliphora vicina larvae (1975), Arch. Biochem. Biophys., 168, 15-25.
[Clark 1978] Clark, W.C.; Pass, P.S.; Venkataraman, B.; Hodgetts, R.B. Dopa decarboxylase from Drosophila melanogaster. Purification, characterization and an analysis of mutants (1978), Mol. Gen. Genet., 162, 287-297.
[Srinivasan 1978] Srinivasan, K.; Awapara, J. Substrate specificity and other properties of dopa decarboxylase from guinea pig kidneys (1978), Biochim. Biophys. Acta, 526, 597-604.
[Voltattorni 1979] Voltattorni, C.B.; Minelli, A.; Vecchini, P.; Fiori, A.; Turano, C. Purification and characterization of 3,4-dihydroxyphenylalanine decarboxylase from pig kidney (1979), Eur. J. Biochem., 93, 181-188.
[Bouchard 1979] Bouchard, S.; Roberge, A.G. Biochemical properties and kinetic parameters of dihydroxyphenylalanine-5-hydroxytryptophan decarboxylase in brain, liver, and adrenals of cat (1979), Can. J. Biochem., 57, 1014-1018.
[Voltattorni 1987] Voltattorni, C.B.; Giartosio, A.; Turano, C. Aromatic-L-amino acid decarboxylase from pig kidney (1987), Methods Enzymol., 142, 179-187.
[Nishigaki 1988] Nishigaki, I.; Ichinose, H.; Tamai, K.; Nagatsu, T. Purification of aromatic L-amino acid decarboxylase from bovine brain with a monoclonal antibody (1988), Biochem. J., 252, 331-335.
[Jung 1986] Jung, M.J. Substrates and Inhibitors of aromatic amino acid decarboxylase (1986), Bioorg. Chem., 14, 429-443.
[Sumi 1990] Sumi, C.; Ichinose, H.; Nagatsu, T. Characterization of recombinant human aromatic L-amino acid decarboxylase expressed in COS cells (1990), J. Neurochem., 55, 1075-1078.
[Siow 1990] Siow, Y.L.; Dakshinamurti, K. Purification of dopa decarboxylase from bovine striatum (1990), Mol. Cell. Biochem., 94, 121-131.
[Mappouras 1990] Mappouras, D.G.; Stiakakis, J.; Fragoulis, E.G. Purification and characterization of L-DOPA decarboxylase from human kidney (1990), Mol. Cell. Biochem., 94, 147-156.
[Bossinakou 1996] Bossinakou, K.S.; Fragoulis, E.G. Purification and characterization of L-dopa decarboxylase from pharate pupae of Ceratitis capitata. A comparison with the enzyme purified from the white prepupae (1996), Comp. Biochem. Physiol. B, 113, 213-220.
[Dominici 1993] Dominici, P.; Moore, P.S.; Voltattorni, C.B. Modified purification of L-aromatic amino acid decarboxylase from pig kidney (1993), Protein Expr. Purif., 4, 345-347.
[Park 1992] Park, D.H.; Kim, K.T.; Choi, M.U.; Samanta, H.; Joh, T.H. Characterization of bovine aromatic L-amino acid decarboxylase expressed in a mouse cell line: comparison with native enzyme (1992), Mol. Brain Res., 16, 232-238.
[Tang 2001] Tang, L.; Frank, G. Identification and characterization of an aromatic amino acid decarboxylase from the filarial nematode, Dirofilaria immitis (2001), Biol. Chem., 382, 115-122.
[Husebye 2000] Husebye, E.S.; Boe, A.S.; Rorsman, F.; Kaempe, O.; Aakvaag, A.; Rygh, T.; Flatmark, T.; Haavik, J. Inhibition of aromatic L-amino acid decarboxylase activity by human autoantibodies (2000), Clin. Exp. Immunol., 120, 420-423.
[Kim 2000] Kim, M.H.; Joo, C.H.; Cho, M.Y.; Kwon, T.H.; Lee, K.M.; Natori, S.; Lee, T.H.; Lee, B.L. Bacterial-injection-induced syntheses of N-beta-alanyldopamine and DOPA decarboxylase in the hemolymph of coleopteran insect, Tenebrio molitor larvae (2000), Eur. J. Biochem., 267, 2599-2608.
[Niedens 1999] Niedens, B.R.; Parker, S.R.; Stierle, D.B.; Stierle, A.A. First fungal aromatic L-amino acid decarboxylase from a paclitaxel-producing Penicillium raistrickii (1999), Mycologia, 91, 619-626.
[Nagy 2002] Nagy, L.; Hiripi, L. Role of tyrosine, DOPA and decarboxylase enzymes in the synthesis of monoamines in the brain of the locust (2002), Neurochem. Int., 41, 9-16.
[DeJesus 2005] DeJesus, O.T.; Flores, L.G.; Murali, D.; Converse, A.K.; Bartlett, R.M.; Barnhart, T.E.; Oakes, T.R.; Nickles, R.J. Aromatic L-amino acid decarboxylase turnover in vivo in rhesus macaque striatum: a microPET study (2005), Brain Res., 1054, 55-60.
[Bratland 2007] Bratland, E.; Wolff, A.S.; Haavik, J.; Kaempe, O.; Skoeldberg, F.; Perheentupa, J.; Bredholt, G.; Knappskog, P.M.; Husebye, E.S. Epitope mapping of human aromatic L-amino acid decarboxylase (2007), Biochem. Biophys. Res. Commun., 353, 692-698.
[Uccella 2006] Uccella, S.; Cerutti, R.; Vigetti, D.; Furlan, D.; Oldrini, R.; Carnevali, I.; Pelosi, G.; La Rosa, S.; Passi, A.; Capella, C. Histidine decarboxylase, DOPA decarboxylase, and vesicular monoamine transporter 2 expression in neuroendocrine tumors: immunohistochemical study and gene expression analysis (2006), J. Histochem. Cytochem., 54, 863-875.
[Tehranian 2006] Tehranian, R.; Montoya, S.E.; Van Laar, A.D.; Hastings, T.G.; Perez, R.G. Alpha-synuclein inhibits aromatic amino acid decarboxylase activity in dopaminergic cells (2006), J. Neurochem., 99, 1188-1196.
[Verbeek 2007] Verbeek, M.M.; Geurtz, P.B.; Willemsen, M.A.; Wevers, R.A. Aromatic L-amino acid decarboxylase enzyme activity in deficient patients and heterozygotes (2007), Mol. Genet. Metab., 90, 363-369.
[Bertoldi 2008] Bertoldi, M.; Cellini, B.; Montioli, R.; Borri Voltattorni, C. Insights into the mechanism of oxidative deamination catalyzed by DOPA decarboxylase (2008), Biochemistry, 47, 7187-7195.
[Avgeris 2008] Avgeris, M.; Koutalellis, G.; Fragoulis, E.G.; Scorilas, A. Expression analysis and clinical utility of L-Dopa decarboxylase (DDC) inprostate cancer (2008), Clin. Biochem., 41, 1140-1149.
[Hadjiconstantinou 2008] Hadjiconstantinou, M.; Neff, N.H. Enhancing aromatic L-amino acid decarboxylase activity: implications for L-DOPA treatment in Parkinsons disease (2008), CNS Neurosci. Ther., 14, 340-351.
[Jin 2008] Jin, C.M.; Yang, Y.J.; Huang, H.S.; Lim, S.C.; Kai, M.; Lee, M.K. Induction of dopamine biosynthesis by l-DOPA in PC12 cells: implications of L-DOPA influx and cyclic AMP (2008), Eur. J. Pharmacol., 591, 88-95.
[Matsushita 2009] Matsushita, N.; Misu, Y.; Goshima, Y. In vivo antagonism of the behavioral responses to L-3-,4-dihydroxyphenylalanine by L-3-,4-dihydroxyphenylalanine cyclohexyl ester in conscious rats (2009), Eur. J. Pharmacol., 605, 109-113.
[Sideri 2008] Sideri, M.; Tsakas, S.; Markoutsa, E.; Lampropoulou, M.; Marmaras, V.J. Innate immunity in insects: surface-associated dopa decarboxylase-dependent pathways regulate phagocytosis, nodulation and melanization in medfly haemocytes (2008), Immunology, 123, 528-537.
[Traeger 2008] Traeger, C.; Vernby, A.; Kullman, A.; Ora, I.; Kogner, P.; Kagedal, B. mRNAs of tyrosine hydroxylase and dopa decarboxylase but not of GD2 synthase are specific for neuroblastoma minimal disease and predicts outcome for children with high-risk disease when measured at diagnosis (2008), Int. J. Cancer, 123, 2849-2855.
[Lopez-Contreras 2008] Lopez-Contreras, A.J.; Galindo, J.D.; Lopez-Garcia, C.; Castells, M.T.; Cremades, A.; Penafiel, R. Opposite sexual dimorphism of 3,4-dihydroxyphenylalanine decarboxylase in the kidney and small intestine of mice (2008), J. Endocrinol., 196, 615-624.
[Manegold 2009] Manegold, C.; Hoffmann, G.F.; Degen, I.; Ikonomidou, H.; Knust, A.; Laass, M.W.; Pritsch, M.; Wilichowski, E.; Hoerster, F. Aromatic L-amino acid decarboxylase deficiency: clinical features, drug therapy and follow-up (2009), J. Inherit. Metab. Dis., 32, 371-380.
[Moreira-Rodrigues 2009] Moreira-Rodrigues, M.; Sampaio-Maia, B.; Pestana, M. Renal dopaminergic system activity in rat remnant kidney up to twenty-six weeks after surgery (2009), Life Sci., 84, 409-414.
[Davis 2008] Davis, M.M.; Primrose, D.A.; Hodgetts, R.B. A member of the p38 mitogen-activated protein kinase family is responsible for transcriptional induction of Dopa decarboxylase in the epidermis of Drosophila melanogaster during the innate immune response (2008), Mol. Cell. Biol., 28, 4883-4895.
[Cunningham 2008] Cunningham, J.; Pivirotto, P.; Bringas, J.; Suzuki, B.; Vijay, S.; Sanftner, L.; Kitamura, M.; Chan, C.; Bankiewicz, K.S. Biodistribution of adeno-associated virus type-2 in nonhuman primates after convection-enhanced delivery to brain (2008), Mol. Ther., 16, 1267-1275.
[Lin 2010] Lin, Y.L.; Gao, J. Internal proton transfer in the external pyridoxal 5'-phosphate Schiff base in dopa decarboxylase (2010), Biochemistry, 49, 84-94.
[Hiruma 2009] Hiruma, K.; Riddiford, L.M. The molecular mechanisms of cuticular melanization: the ecdysone cascade leading to dopa decarboxylase expression in Manduca sexta (2009), Insect Biochem. Mol. Biol., 39, 245-253.
[da Silva 2009] da Silva, R.T.; Hokoc, J.N.; de Mello, F.G.; Gardino, P.F. Differential immunodetection of L-DOPA decarboxylase and tyrosine hydroxylase in the vertebrate retina (2009), Int. J. Dev. Neurosci., 27, 469-476.
[Arakane 2009] Arakane, Y.; Lomakin, J.; Beeman, R.W.; Muthukrishnan, S.; Gehrke, S.H.; Kanost, M.R.; Kramer, K.J. Molecular and functional analyses of amino acid decarboxylases involved in cuticle tanning in Tribolium castaneum (2009), J. Biol. Chem., 284, 16584-16594.
[Kitahama 2009] Kitahama, K.; Ikemoto, K.; Jouvet, A.; Araneda, S.; Nagatsu, I.; Raynaud, B.; Nishimura, A.; Nishi, K.; Niwa, S. Aromatic L-amino acid decarboxylase-immunoreactive structures in human midbrain, pons, and medulla (2009), J. Chem. Neuroanat., 38, 130-140.
[Allen 2010] Allen, G.F.; Neergheen, V.; Oppenheim, M.; Fitzgerald, J.C.; Footitt, E.; Hyland, K.; Clayton, P.T.; Land, J.M.; Heales, S.J. Pyridoxal 5’-phosphate deficiency causes a loss of aromatic L-amino acid decarboxylase in patients and human neuroblastoma cells, implications for aromatic L-amino acid decarboxylase and vitamin B(6) deficiency states (2010), J. Neurochem., 114, 87-96.
[Kokkinou 2009] Kokkinou, I.; Fragoulis, E.G.; Vassilacopoulou, D. The U937 macrophage cell line expresses enzymatically active L-Dopa decarboxylase (2009), J. Neuroimmunol., 216, 51-58.
[Allen 2009] Allen, G.F.; Land, J.M.; Heales, S.J. A new perspective on the treatment of aromatic L-amino acid decarboxylase deficiency (2009), Mol. Genet. Metab., 97, 6-14.
[Giegling 2009] Giegling, I.; Moreno-De-Luca, D.; Calati, R.; Hartmann, A.M.; Moeller, H.J.; De Ronchi, D.; Rujescu, D.; Serretti, A. Tyrosine hydroxylase and DOPA decarboxylase gene variants in personality traits (2009), Neuropsychobiology, 59, 23-27.
[Lin 2011] Lin, Y.L.; Gao, J. Kinetic isotope effects of L-Dopa decarboxylase (2011), J. Am. Chem. Soc., 133, 4398-4403.
[Duchemin 2010] Duchemin, A.M.; Neff, N.H.; Hadjiconstantinou, M. Aromatic L-amino acid decarboxylase phosphorylation and activation by PKGIalpha in vitro (2010), J. Neurochem., 114, 542-552.
[Chalatsa 2011a] Chalatsa, I.; Nikolouzou, E.; Fragoulis, E.G.; Vassilacopoulou, D. L-Dopa decarboxylase expression profile in human cancer cells (2011), Mol. Biol. Rep., 38, 1005-1011.
[Chalatsa 2011b] Chalatsa, I.; Fragoulis, E.G.; Vassilacopoulou, D. Release of membrane-associated L-dopa decarboxylase from human cells (2011), Neurochem. Res., 36, 1426-1434.
[Ishihara 2011] Ishihara, A.; Nakao, T.; Mashimo, Y.; Murai, M.; Ichimaru, N.; Tanaka, C.; Nakajima, H.; Wakasa, K.; Miyagawa, H. Probing the role of tryptophan-derived secondary metabolism in defense responses against Bipolaris oryzae infection in rice leaves by a suicide substrate of tryptophan decarboxylase (2011), Phytochemistry, 72, 7-13.
[Zhou 2011] Zhou, Z.; Yang, J.; Wang, L.; Zhang, H.; Gao, Y.; Shi, X.; Wang, M.; Kong, P.; Qiu, L.; Song, L. A Dopa decarboxylase modulating the immune response of scallop Chlamys farreri (2011), PLoS ONE, 6, e18596.
[Ren 2014] Ren, J.; Zhang, Y.; Jin, H.; Yu, J.; Zhou, Y.; Wu, F.; Zhang, W. Novel inhibitors of human DOPA decarboxylase extracted from Euonymus glabra Roxb. (2014), ACS Chem. Biol., 9, 897-903.
[Charoonratana 2013] Charoonratana, T.; Wungsintaweekul, J.; Keawpradub, N.; Verpoorte, R. Molecular cloning and expression of tryptophan decarboxylase from Mitragyna speciosa (2013), Acta Physiol. Plant., 35, 2611-2621.
[Daidone 2012] Daidone, F.; Montioli, R.; Paiardini, A.; Cellini, B.; Macchiarulo, A.; Giardina, G.; Bossa, F.; Borri Voltattorni, C. Identification by virtual screening and in vitro testing of human DOPA decarboxylase inhibitors (2012), PLoS ONE, 7, e31610.
[Nakazawa 1981b] Nakazawa, H.; Kumagai, H.; Yamada, H. Aromatic L-amino acid decarboxylase from Micrococcus percitreus purification, crystallization and properties (1981), Agric. Biol. Chem., 45, 2543-2552 .
[Nakazawa 1985] Nakazawa, H. Decarboxylation reaction of alpha-methyl amino acid catalyzed by aromatic L-amino acid decarboxylase from Micrococcus percitreus (1985), Agric. Biol. Chem., 49, 159-165 .
[Nakazawa 1987b] Nakazawa, H. Inhibition of aromatic L-amino acid decarboxylase from Micrococcus percitreus by substrate analogs (1987), Agric. Biol. Chem., 51, 2531-2537 .
[Sangwan 1998] Sangwan, R.S.; Mishra, S.; Kumar, S. Direct fluorometry of phase-extracted tryptamine-based fast quantitative assay of L-tryptophan decarboxylase from Catharanthus roseus leaf (1998), Anal. Biochem., 255, 39-46 .
[Nakazawa 1974b] Nakazawa, H.; Kumagai, H.; Yamada, H. Constitutive aromatic L-amino acid decarboxylase from Micrococcus percitreus (1974), Biochem. Biophys. Res. Commun., 61, 75-82 .
[Barboni 1981] Barboni, E.; Borri Voltattorni, C.; DErme, M.; Fiori, A.; Minelli, A.; Rosei, M.; Turano, C. An abnormal reaction occurring in the presence of L-aromatic aminoacid decarboxylase (1981), Biochem. Biophys. Res. Commun., 99, 576-583 .
[Torrens-Spence 2013b] Torrens-Spence, M.P.; Liu, P.; Ding, H.; Harich, K.; Gillaspy, G.; Li, J. Biochemical evaluation of the decarboxylation and decarboxylation-deamination activities of plant aromatic amino acid decarboxylases (2013), J. Biol. Chem., 288, 2376-2387 .
[Bertoldi 2014] Bertoldi, M. Mammalian dopa decarboxylase structure, catalytic activity and inhibition (2014), Arch. Biochem. Biophys., 546, 1-7 .
[Sanchez-Jimenez 2016] Sanchez-Jimenez, F.; Pino-Angeles, A.; Rodriguez-Lopez, R.; Morales, M.; Urdiales, J.L. Structural and functional analogies and differences between histidine decarboxylase and aromatic l-amino acid decarboxylase molecular networks biomedical implications (2016), Pharmacol. Res., 114, 90-102 .